Equation: N-phenylhydroxylamine + 2 NADP(+) + H2O = nitrobenzene + 2 NADPH + 2 H(+)
Left side:
- N-phenylhydroxylamine: CHEBI:28902; formula C6H7NO, charge 0; SMILES ONc1ccccc1
- H2O [water]: CHEBI:15377; formula H2O, charge 0; SMILES O
- 2 x NADP(+) [NADP(3−)]: CHEBI:58349; formula C21H25N7O17P3, charge -3; SMILES NC(=O)c1ccc[n+]([C@@H]2O[C@H](COP(=O)([O-])OP(=O)([O-])OC[C@H]3O[C@@H](n4cnc5c(N)ncnc54)[C@H](OP(=O)([O-])[O-])[C@@H]3O)[C@@H](O)[C@H]2O)c1
Right side:
- nitrobenzene: CHEBI:27798; formula C6H5NO2, charge 0; SMILES O=[N+]([O-])c1ccccc1
- 2 x NADPH [NADPH(4−)]: CHEBI:57783; formula C21H26N7O17P3, charge -4; SMILES NC(=O)C1=CN([C@@H]2O[C@H](COP(=O)([O-])OP(=O)([O-])OC[C@H]3O[C@@H](n4cnc5c(N)ncnc54)[C@H](OP(=O)([O-])[O-])[C@@H]3O)[C@@H](O)[C@H]2O)C=CC1
- 2 x H(+) [hydron]: CHEBI:15378; formula H, charge 1; SMILES [H+]
Reaction SMILES (left to right): ONC1=CC=CC=C1.NC(=O)C1=CC=C[N+]([C@@H]2O[C@H](COP(=O)([O-])OP(=O)([O-])OC[C@H]3O[C@@H](N4C=NC5=C4N=CN=C5N)[C@H](OP(=O)([O-])[O-])[C@@H]3O)[C@@H](O)[C@H]2O)=C1.NC(=O)C1=CC=C[N+]([C@@H]2O[C@H](COP(=O)([O-])OP(=O)([O-])OC[C@H]3O[C@@H](N4C=NC5=C4N=CN=C5N)[C@H](OP(=O)([O-])[O-])[C@@H]3O)[C@@H](O)[C@H]2O)=C1.[H]O[H]>>O=[N+]([O-])C1=CC=CC=C1.NC(=O)C1=CN([C@@H]2O[C@H](COP(=O)([O-])OP(=O)([O-])OC[C@H]3O[C@@H](N4C=NC5=C4N=CN=C5N)[C@H](OP(=O)([O-])[O-])[C@@H]3O)[C@@H](O)[C@H]2O)C=CC1.NC(=O)C1=CN([C@@H]2O[C@H](COP(=O)([O-])OP(=O)([O-])OC[C@H]3O[C@@H](N4C=NC5=C4N=CN=C5N)[C@H](OP(=O)([O-])[O-])[C@@H]3O)[C@@H](O)[C@H]2O)C=CC1.[H+].[H+]
Status: approved, chemically balanced.

Enzymes curated in Swiss-Prot (2 proteins, 2 organisms):
- Ectopseudomonas oleovorans (Pseudomonas oleovorans): nbzA (Q6DLR9; experimental; PMID:7601851, PMID:8368838)
- Comamonas testosteroni (Pseudomonas testosteroni): cnbA (Q5XW77; curator inference; PMID:16517619)

Literature: PMID:7601851, PMID:8368838, PMID:16517619

Enzyme classification: EC 1.7.1.16, nitrobenzene nitroreductase
Gene Ontology function: GO:0018546 nitrobenzene nitroreductase (NADPH) activity
Cross-references: MetaCyc RXN-8815; KEGG R11744
Comment: Multi-step reaction: RHEA:52888 and RHEA:52892
Rhea entry RHEA:52884.
